ModelSEED model template for archaea, version 6. Each reaction is followed by the functional roles that bring it into a model.

NH3 + 2-Oxoglutarate <=> H2O + 4-Oxoglutaramate (rxn00201; gapfilling)
2-Oxoglutarate + L-Histidine <=> L-Glutamate + Imidazole pyruvate (rxn00862; conditional)
L-Glutamate + Formamide => H2O + N-Formimino-L-glutamate (rxn01639; conditional)
  requires: Formiminoglutamase (EC 3.5.3.8)
H2O + N-Formimino-L-glutamate <=> NH3 + N-Formyl-L-glutamate (rxn01640; conditional)
  requires: Formiminoglutamic iminohydrolase (EC 3.5.3.13)
ATP + PRPP => PPi + H+ + Phosphoribosyl-ATP (rxn00789; conditional)
  requires: ATP phosphoribosyltransferase (EC 2.4.2.17) OR ATP phosphoribosyltransferase regulatory subunit (EC 2.4.2.17) OR ATP phosphoribosyltransferase (EC 2.4.2.17) => HisGl OR ATP phosphoribosyltransferase (EC 2.4.2.17) => HisGs OR ATP phosphoribosyltransferase catalytic subunit (EC 2.4.2.17)
H2O + Phosphoribosyl-ATP => PPi + 2 H+ + Phosphoribosyl-AMP (rxn02834; conditional)
  requires: Phosphoribosyl-ATP pyrophosphatase (EC 3.6.1.31)
H2O + Phosphoribosyl-AMP <=> phosphoribosylformiminoaicar-phosphate (rxn02835; conditional)
  requires: Phosphoribosyl-AMP cyclohydrolase (EC 3.5.4.19)
H+ + phosphoribosylformiminoaicar-phosphate <=> phosphoribulosylformimino-AICAR-phosphate (rxn03175; conditional)
  requires: Phosphoribosylformimino-5-aminoimidazole carboxamide ribotide isomerase (EC 5.3.1.16)
L-Glutamine + phosphoribulosylformimino-AICAR-phosphate => L-Glutamate + 2 H+ + D-erythro-imidazol-glycerol-phosphate + AICAR (rxn03135; conditional)
  requires: (Imidazole glycerol phosphate synthase cyclase subunit (EC 4.1.3.-) AND Imidazole glycerol phosphate synthase amidotransferase subunit (EC 2.4.2.-) AND Imidazole glycerol phosphate synthase cyclase subunit AND Imidazole glycerol phosphate synthase amidotransferase subunit HisH) OR Similar to imidazole glycerol phosphate synthase amidotransferase subunit (LPS cluster) OR Similar to imidazole glycerol phosphate synthase cyclase subunit (LPS cluster), type 2 OR Similar to imidazole glycerol phosphate synthase cyclase subunit (LPS cluster)
D-erythro-imidazol-glycerol-phosphate => H2O + imidazole acetol-phosphate (rxn02473; conditional)
  requires: Imidazoleglycerol-phosphate dehydratase (EC 4.2.1.19)
2-Oxoglutarate + L-histidinol-phosphate <=> L-Glutamate + imidazole acetol-phosphate (rxn02320; conditional)
  requires: Biosynthetic Aromatic amino acid aminotransferase beta (EC 2.6.1.57) AND Histidinol-phosphate aminotransferase (EC 2.6.1.9)
S-Adenosyl-homocysteine + H+ + 1-Methylhistidine <=> S-Adenosyl-L-methionine + L-Histidine (rxn00860; conditional)
H+ + L-Histidine => CO2 + Histamine (rxn00866; conditional)
  requires: histidine decarboxylase (EC 4.1.1.22) AND Histidine decarboxylase, pyruvoyl type, proenzyme precursor (EC 4.1.1.22)
H2O + O2 + Histamine => NH3 + H2O2 + Imidazole acetaldehyde (rxn01550; conditional)
H2O + NAD + Imidazole acetaldehyde => NADH + 2 H+ + 4-Imidazoleacetate (rxn02853; conditional)
  requires: Aldehyde dehydrogenase (EC 1.2.1.3)
NADH + O2 + H+ + 4-Imidazoleacetate => H2O + NAD + Imidazolone acetate (rxn02854; conditional)
N-Formimino-L-aspartate <=> H2O + Imidazolone acetate (rxn02942; conditional)
H2O + N-Formimino-L-aspartate <=> NH3 + N-Formyl-L-aspartate (rxn02282; conditional)
S-Adenosyl-L-methionine + Carnosine <=> S-Adenosyl-homocysteine + H+ + Anserine (rxn01546; conditional)
H2O + H+ + 4-Imidazolone-5-propanoate => N-Formimino-L-glutamate (rxn01642; conditional)
  requires: Imidazolonepropionase (EC 3.5.2.7)
H+ + 4-Imidazolone-5-propanoate <=> H2O + Urocanate (rxn02085; conditional)
  requires: Urocanate hydratase (EC 4.2.1.49)
L-Histidine => NH3 + Urocanate (rxn00867; conditional)
  requires: Histidine ammonia-lyase (EC 4.3.1.3)
H2O + L-histidinol-phosphate => Phosphate + L-Histidinol (rxn02160; conditional)
  requires: Histidinol-phosphatase [alternative form] (EC 3.1.3.15) OR Histidinol-phosphatase (EC 3.1.3.15)
NAD + L-Histidinol <=> NADH + H+ + L-Histidinal (rxn02159; conditional)
  requires: Histidinol dehydrogenase (EC 1.1.1.23)
H2O + NAD + L-Histidinal => NADH + 2 H+ + L-Histidine (rxn00863; conditional)
  requires: Histidinol dehydrogenase (EC 1.1.1.23)
Ergothioneine <=> (CH3)3N + Thiourocanic acid (rxn03331; gapfilling)
H2O + H+ + 4-Imidazolone-5-propanoate <=> Formylisoglutamine (rxn11596; gapfilling)
H2O + O2 + H+ + 4-Imidazolone-5-propanoate => H2O2 + Hydantoin-propionate (rxn14394; conditional)
H2O + Hydantoin-propionate <=> H+ + N-Carbamyl-L-glutamate (rxn03329; gapfilling)
CO2 + NH3 + L-Glutamate <=> H2O + 2 H+ + N-Carbamyl-L-glutamate (rxn00188; conditional)
Acetyl-CoA + Histamine => CoA + H+ + 4-(beta-Acetylaminoethyl)imidazole (rxn01551; conditional)
S-Adenosyl-L-methionine + Histamine <=> S-Adenosyl-homocysteine + H+ + 3-Methylhistamine (rxn01554; conditional)
H2O + O2 + 3-Methylhistamine => NH3 + H2O2 + Methylimidazoleacetaldehyde (rxn03195; conditional)
H2O + NAD + Methylimidazoleacetaldehyde <=> NADH + 2 H+ + Methylimidazoleacetate (rxn03400; conditional)
H2O + ATP + PRPP + 4-Imidazoleacetate => ADP + Phosphate + PPi + H+ + 1-(5-Phosphoribosyl)imidazole-4-acetate (rxn02855; conditional)
H2O + 1-(5-Phosphoribosyl)imidazole-4-acetate => Phosphate + H+ + (1-Ribosylimidazole)-4-acetate (rxn03090; gapfilling)
H+ + Imidazole pyruvate => CO2 + Imidazole acetaldehyde (rxn03328; gapfilling)
NADH + H+ + Imidazole pyruvate <=> NAD + Imidazole lactate (rxn03330; gapfilling)

The pathway above is Histidine metabolism.